Organism: Parasynechococcus marenigrum (strain WH8102)

Member: D-fructose 1,6-bisphosphatase class 2/sedoheptulose 1,7-bisphosphatase, gene SYNW1116, UniProt Q7U770, EC 3.1.3.11, 3.1.3.37
  beta-D-fructose 1,6-bisphosphate + H2O = beta-D-fructose 6-phosphate + phosphate [RHEA:11064]
  D-sedoheptulose 1,7-bisphosphate + H2O = D-sedoheptulose 7-phosphate + phosphate [RHEA:17461]
  Cofactors: Mn(2+)
  Function: Catalyzes the hydrolysis of fructose 1,6-bisphosphate (Fru 1,6-P2) and sedoheptulose 1,7-bisphosphate (Sed 1,7-P2) to fructose 6-phosphate and sedoheptulose 7-phosphate, respectively.

Pathway: Calvin cycle (carbohydrate biosynthesis) in Parasynechococcus marenigrum (strain WH8102).
